Tetrahydrofolate interconversion in Brevibacillus brevis (strain 47 / JCM 6285 / NBRC 100599)

Class: One-carbon metabolism

Member: Bifunctional protein FolD, gene folD (BBR47_23370), UniProt C0ZC05, EC 1.5.1.5, 3.5.4.9
  (6R)-5,10-methylene-5,6,7,8-tetrahydrofolate + NADP(+) = (6R)-5,10-methenyltetrahydrofolate + NADPH [RHEA:22812]
  (6R)-5,10-methenyltetrahydrofolate + H2O = (6R)-10-formyltetrahydrofolate + H(+) [RHEA:23700]
  Evidence for the pathway: by sequence model
